Candidate Homo sapiens genes, from OCR of the figure and alias matching: CCND1, CDH1, DST, CDH2, CCNE1

Caption: Involvement of BPA, BPS or BPF in the proliferation, EMT, and migration of MCF-7 CV cells via ER-dependent pathway.
Paper: Effects of bisphenol compounds on the growth and epithelial mesenchymal transition of MCF-7 CV human breast cancer cells. Ji-Youn Kim, et al. J Biomed Res. 2017;31(4):358-369. PMC5548997, Fig.7
Pathway figure: Involvement of BPA, BPS or BPF in the proliferation, EMT, and migration of MCF-7 CV cells via ER-dependent pathway
